epigallocatechin gallate (part 7 of 12)
Homo sapiens, Comparative Toxicogenomics Database, MeSH C045651

- [potassium chromate(VI) co-treated with epigallocatechin gallate] results in decreased expression of NME7 mRNA (PMID 22079256)
- [potassium chromate(VI) co-treated with epigallocatechin gallate] results in decreased expression of NMI mRNA (PMID 22079256)
- [potassium chromate(VI) co-treated with epigallocatechin gallate] results in decreased expression of NNMT mRNA (PMID 22079256)
- [potassium chromate(VI) co-treated with epigallocatechin gallate] results in increased expression of NOB1 mRNA (PMID 22079256)
- [potassium chromate(VI) co-treated with epigallocatechin gallate] results in decreased expression of NOC3L mRNA (PMID 22079256)
- [potassium chromate(VI) co-treated with epigallocatechin gallate] results in increased expression of NOCT mRNA (PMID 22079256)
- [potassium chromate(VI) co-treated with epigallocatechin gallate] results in increased expression of NOLC1 mRNA (PMID 22079256)
- [potassium chromate(VI) co-treated with epigallocatechin gallate] results in increased expression of NOP53 mRNA (PMID 22079256)
- [epigallocatechin gallate co-treated with gallocatechol co-treated with epicatechin gallate co-treated with Catechin analog] inhibits the reaction [Tetradecanoylphorbol Acetate results in increased expression of NOS2 protein] (PMID 26187476)
- epigallocatechin gallate promotes the reaction [Hydrogen Peroxide results in increased expression of NOS3 mRNA] (PMID 20021702)
- [potassium chromate(VI) co-treated with epigallocatechin gallate] results in decreased expression of NPEPPS mRNA (PMID 22079256)
- epigallocatechin gallate inhibits the reaction [arsenite results in increased expression of NQO1 protein] (PMID 29572906)
- [Gallic Acid co-treated with gallocatechol co-treated with epigallocatechin gallate co-treated with epicatechin gallate] results in increased expression of NQO1 protein (PMID 29061316)
- epigallocatechin gallate inhibits the reaction [Chenodeoxycholic Acid results in increased expression of NR0B2 mRNA] (PMID 22178739)
- epigallocatechin gallate inhibits the reaction [GW 4064 results in increased expression of NR0B2 mRNA] (PMID 22178739)
- [epigallocatechin gallate co-treated with gallocatechol] results in increased activity of NR1H4 protein (PMID 22178739)
- epigallocatechin gallate inhibits the reaction [Chenodeoxycholic Acid results in increased activity of NR1H4 protein] (PMID 22178739)
- epigallocatechin gallate inhibits the reaction [Chenodeoxycholic Acid results in increased expression of NR1H4 mRNA] (PMID 22178739)
- epigallocatechin gallate inhibits the reaction [GW 4064 results in increased activity of NR1H4 protein] (PMID 22178739)
- epigallocatechin gallate inhibits the reaction [GW 4064 results in increased expression of NR1H4 mRNA] (PMID 22178739)
- [potassium chromate(VI) co-treated with epigallocatechin gallate] results in decreased expression of NR2C2AP mRNA (PMID 22079256)
- [potassium chromate(VI) co-treated with epigallocatechin gallate] results in decreased expression of NR3C1 mRNA (PMID 22079256)
- [potassium chromate(VI) co-treated with epigallocatechin gallate] results in increased expression of NR4A1 mRNA (PMID 22079256)
- [potassium chromate(VI) co-treated with epigallocatechin gallate] results in increased expression of NR4A2 mRNA (PMID 22079256)
- [potassium chromate(VI) co-treated with epigallocatechin gallate] results in increased expression of NR4A3 mRNA (PMID 22079256)
- [potassium chromate(VI) co-treated with epigallocatechin gallate] results in decreased expression of NREP mRNA (PMID 22079256)
- [potassium chromate(VI) co-treated with epigallocatechin gallate] results in decreased expression of NRG1 mRNA (PMID 22079256)
- [potassium chromate(VI) co-treated with epigallocatechin gallate] results in decreased expression of NRIP1 mRNA (PMID 22079256)
- [potassium chromate(VI) co-treated with epigallocatechin gallate] results in decreased expression of NSF mRNA (PMID 22079256)
- [potassium chromate(VI) co-treated with epigallocatechin gallate] results in decreased expression of NSL1 mRNA (PMID 22079256)
- [potassium chromate(VI) co-treated with epigallocatechin gallate] results in decreased expression of NSMCE2 mRNA (PMID 22079256)
- [potassium chromate(VI) co-treated with epigallocatechin gallate] results in decreased expression of NSMCE4A mRNA (PMID 22079256)
- [potassium chromate(VI) co-treated with epigallocatechin gallate] results in decreased expression of NSUN6 mRNA (PMID 22079256)
- [potassium chromate(VI) co-treated with epigallocatechin gallate] results in decreased expression of NUAK1 mRNA (PMID 22079256)
- [potassium chromate(VI) co-treated with epigallocatechin gallate] results in decreased expression of NUBP1 mRNA (PMID 22079256)
- [potassium chromate(VI) co-treated with epigallocatechin gallate] results in decreased expression of NUDCD1 mRNA (PMID 22079256)
- [potassium chromate(VI) co-treated with epigallocatechin gallate] results in decreased expression of NUDT12 mRNA (PMID 22079256)
- [potassium chromate(VI) co-treated with epigallocatechin gallate] results in increased expression of NUDT4 mRNA (PMID 22079256)
- [potassium chromate(VI) co-treated with epigallocatechin gallate] results in decreased expression of NUF2 mRNA (PMID 22079256)
- [potassium chromate(VI) co-treated with epigallocatechin gallate] results in decreased expression of NUMB mRNA (PMID 22079256)
- [potassium chromate(VI) co-treated with epigallocatechin gallate] results in decreased expression of NUP107 mRNA (PMID 22079256)
- [potassium chromate(VI) co-treated with epigallocatechin gallate] results in decreased expression of NUP133 mRNA (PMID 22079256)
- [potassium chromate(VI) co-treated with epigallocatechin gallate] results in decreased expression of NUP160 mRNA (PMID 22079256)
- [potassium chromate(VI) co-treated with epigallocatechin gallate] results in decreased expression of NUP37 mRNA (PMID 22079256)
- [potassium chromate(VI) co-treated with epigallocatechin gallate] results in decreased expression of NUP85 mRNA (PMID 22079256)
- [potassium chromate(VI) co-treated with epigallocatechin gallate] results in decreased expression of NUP98 mRNA (PMID 22079256)
- [potassium chromate(VI) co-treated with epigallocatechin gallate] results in increased expression of NXF1 mRNA (PMID 22079256)
- [potassium chromate(VI) co-treated with epigallocatechin gallate] results in increased expression of NXPH4 mRNA (PMID 22079256)
- [potassium chromate(VI) co-treated with epigallocatechin gallate] results in decreased expression of OAS1 mRNA (PMID 22079256)
- [potassium chromate(VI) co-treated with epigallocatechin gallate] results in decreased expression of ODAD2 mRNA (PMID 22079256)
- epigallocatechin gallate results in decreased expression of and results in decreased activity of ODC1 protein (PMID 12663506)
- [potassium chromate(VI) co-treated with epigallocatechin gallate] results in decreased expression of ODF2L mRNA (PMID 22079256)
- [potassium chromate(VI) co-treated with epigallocatechin gallate] results in decreased expression of OGDH mRNA (PMID 22079256)
- epigallocatechin gallate inhibits the reaction [sodium arsenite results in increased expression of OGG1 mRNA] (PMID 38146662)
- [potassium chromate(VI) co-treated with epigallocatechin gallate] results in decreased expression of OGT mRNA (PMID 22079256)
- [potassium chromate(VI) co-treated with epigallocatechin gallate] results in decreased expression of OIP5 mRNA (PMID 22079256)
- [potassium chromate(VI) co-treated with epigallocatechin gallate] results in decreased expression of OLFML2B mRNA (PMID 22079256)
- [potassium chromate(VI) co-treated with epigallocatechin gallate] results in decreased expression of OLR1 mRNA (PMID 22079256)
- [potassium chromate(VI) co-treated with epigallocatechin gallate] results in increased expression of ONECUT2 mRNA (PMID 22079256)
- [potassium chromate(VI) co-treated with epigallocatechin gallate] results in decreased expression of OPHN1 mRNA (PMID 22079256)
- [potassium chromate(VI) co-treated with epigallocatechin gallate] results in decreased expression of ORAI2 mRNA (PMID 22079256)
- [potassium chromate(VI) co-treated with epigallocatechin gallate] results in decreased expression of ORMDL2 mRNA (PMID 22079256)
- [potassium chromate(VI) co-treated with epigallocatechin gallate] results in decreased expression of OSBPL3 mRNA (PMID 22079256)
- [potassium chromate(VI) co-treated with epigallocatechin gallate] results in increased expression of OSER1 mRNA (PMID 22079256)
- [potassium chromate(VI) co-treated with epigallocatechin gallate] results in decreased expression of OSGEP mRNA (PMID 22079256)
- [potassium chromate(VI) co-treated with epigallocatechin gallate] results in decreased expression of OSGEPL1 mRNA (PMID 22079256)
- [potassium chromate(VI) co-treated with epigallocatechin gallate] results in increased expression of OVGP1 mRNA (PMID 22079256)
- [potassium chromate(VI) co-treated with epigallocatechin gallate] results in decreased expression of OXSM mRNA (PMID 22079256)
- [potassium chromate(VI) co-treated with epigallocatechin gallate] results in increased expression of P76 mRNA (PMID 22079256)
- [potassium chromate(VI) co-treated with epigallocatechin gallate] results in decreased expression of PAAF1 mRNA (PMID 22079256)
- [potassium chromate(VI) co-treated with epigallocatechin gallate] results in increased expression of PABPC1 mRNA (PMID 22079256)
- [potassium chromate(VI) co-treated with epigallocatechin gallate] results in increased expression of PABPC3 mRNA (PMID 22079256)
- [potassium chromate(VI) co-treated with epigallocatechin gallate] results in increased expression of PABPC4 mRNA (PMID 22079256)
- [potassium chromate(VI) co-treated with epigallocatechin gallate] results in decreased expression of PAGR1 mRNA (PMID 22079256)
- [potassium chromate(VI) co-treated with epigallocatechin gallate] results in decreased expression of PALS2 mRNA (PMID 22079256)
- [potassium chromate(VI) co-treated with epigallocatechin gallate] results in decreased expression of PARG mRNA (PMID 22079256)
- epigallocatechin gallate inhibits the reaction [potassium chromate(VI) results in increased cleavage of and results in increased activity of PARP1 protein] (PMID 22079256)
- epigallocatechin gallate inhibits the reaction [sodium arsenite results in increased expression of PARP1 mRNA] (PMID 38146662)
- [potassium chromate(VI) co-treated with epigallocatechin gallate] results in decreased expression of PARP12 mRNA (PMID 22079256)
- [potassium chromate(VI) co-treated with epigallocatechin gallate] results in decreased expression of PARP4 mRNA (PMID 22079256)
- [potassium chromate(VI) co-treated with epigallocatechin gallate] results in increased expression of PARP6 mRNA (PMID 22079256)
- [potassium chromate(VI) co-treated with epigallocatechin gallate] results in decreased expression of PARP8 mRNA (PMID 22079256)
- [potassium chromate(VI) co-treated with epigallocatechin gallate] results in decreased expression of PARP9 mRNA (PMID 22079256)
- [potassium chromate(VI) co-treated with epigallocatechin gallate] results in decreased expression of PARVG mRNA (PMID 22079256)
- [potassium chromate(VI) co-treated with epigallocatechin gallate] results in decreased expression of PBRM1 mRNA (PMID 22079256)
- [potassium chromate(VI) co-treated with epigallocatechin gallate] results in decreased expression of PBX2 mRNA (PMID 22079256)
- [potassium chromate(VI) co-treated with epigallocatechin gallate] results in decreased expression of PCCA mRNA (PMID 22079256)
- [potassium chromate(VI) co-treated with epigallocatechin gallate] results in increased expression of PCDH10 mRNA (PMID 22079256)
- [potassium chromate(VI) co-treated with epigallocatechin gallate] results in decreased expression of PCDH18 mRNA (PMID 22079256)
- [potassium chromate(VI) co-treated with epigallocatechin gallate] results in increased expression of PCF11 mRNA (PMID 22079256)
- [potassium chromate(VI) co-treated with epigallocatechin gallate] results in increased expression of PCGF2 mRNA (PMID 22079256)
- [potassium chromate(VI) co-treated with epigallocatechin gallate] results in decreased expression of PCID2 mRNA (PMID 22079256)
- [potassium chromate(VI) co-treated with epigallocatechin gallate] results in decreased expression of PDCD10 mRNA (PMID 22079256)
- [potassium chromate(VI) co-treated with epigallocatechin gallate] results in decreased expression of PDCD5 mRNA (PMID 22079256)
- [potassium chromate(VI) co-treated with epigallocatechin gallate] results in decreased expression of PDE7B mRNA (PMID 22079256)
- [potassium chromate(VI) co-treated with epigallocatechin gallate] results in decreased expression of PDGFC mRNA (PMID 22079256)
- [potassium chromate(VI) co-treated with epigallocatechin gallate] results in decreased expression of PDGFRB mRNA (PMID 22079256)
- Acetylcysteine inhibits the reaction [epigallocatechin gallate results in decreased expression of PDHA1 mRNA] (PMID 31857147)
- Acetylcysteine inhibits the reaction [epigallocatechin gallate results in decreased expression of PDHA1 protein] (PMID 31857147)
- [potassium chromate(VI) co-treated with epigallocatechin gallate] results in decreased expression of PDHB mRNA (PMID 22079256)
- [potassium chromate(VI) co-treated with epigallocatechin gallate] results in increased expression of PDK1 mRNA (PMID 22079256)
- [potassium chromate(VI) co-treated with epigallocatechin gallate] results in decreased expression of PDLIM5 mRNA (PMID 22079256)
- [potassium chromate(VI) co-treated with epigallocatechin gallate] results in increased expression of PDRG1 mRNA (PMID 22079256)
- [potassium chromate(VI) co-treated with epigallocatechin gallate] results in decreased expression of PDS5B mRNA (PMID 22079256)
- [potassium chromate(VI) co-treated with epigallocatechin gallate] results in increased expression of PDXP mRNA (PMID 22079256)
- [potassium chromate(VI) co-treated with epigallocatechin gallate] results in decreased expression of PEAK1 mRNA (PMID 22079256)
- [potassium chromate(VI) co-treated with epigallocatechin gallate] results in increased expression of PELI1 mRNA (PMID 22079256)
- [Gallic Acid co-treated with gallocatechol co-treated with epigallocatechin gallate co-treated with epicatechin gallate] affects the reaction [Hydrogen Peroxide affects the expression of PER1 mRNA] (PMID 29061316)
- [Gallic Acid co-treated with gallocatechol co-treated with epigallocatechin gallate co-treated with epicatechin gallate] affects the reaction [Hydrogen Peroxide affects the expression of PER2 mRNA] (PMID 29061316)
- [potassium chromate(VI) co-treated with epigallocatechin gallate] results in increased expression of PER2 mRNA (PMID 22079256)
- [potassium chromate(VI) co-treated with epigallocatechin gallate] results in decreased expression of PEX11B mRNA (PMID 22079256)
- [potassium chromate(VI) co-treated with epigallocatechin gallate] results in decreased expression of PEX2 mRNA (PMID 22079256)
- [potassium chromate(VI) co-treated with epigallocatechin gallate] results in decreased expression of PEX3 mRNA (PMID 22079256)
- [potassium chromate(VI) co-treated with epigallocatechin gallate] results in increased expression of PFKFB3 mRNA (PMID 22079256)
- [potassium chromate(VI) co-treated with epigallocatechin gallate] results in decreased expression of PHACTR2 mRNA (PMID 22079256)
- [potassium chromate(VI) co-treated with epigallocatechin gallate] results in decreased expression of PHACTR4 mRNA (PMID 22079256)
- [potassium chromate(VI) co-treated with epigallocatechin gallate] results in decreased expression of PHF11 mRNA (PMID 22079256)
- [potassium chromate(VI) co-treated with epigallocatechin gallate] results in decreased expression of PHF19 mRNA (PMID 22079256)
- [potassium chromate(VI) co-treated with epigallocatechin gallate] results in decreased expression of PHIP mRNA (PMID 22079256)
- [potassium chromate(VI) co-treated with epigallocatechin gallate] results in increased expression of PHKG1 mRNA (PMID 22079256)
- [potassium chromate(VI) co-treated with epigallocatechin gallate] results in increased expression of PHLDA2 mRNA (PMID 22079256)
- [potassium chromate(VI) co-treated with epigallocatechin gallate] results in decreased expression of PHLDB1 mRNA (PMID 22079256)
- [potassium chromate(VI) co-treated with epigallocatechin gallate] results in decreased expression of PIAS1 mRNA (PMID 22079256)
- [potassium chromate(VI) co-treated with epigallocatechin gallate] results in decreased expression of PIBF1 mRNA (PMID 22079256)
- [potassium chromate(VI) co-treated with epigallocatechin gallate] results in decreased expression of PICALM mRNA (PMID 22079256)
- [potassium chromate(VI) co-treated with epigallocatechin gallate] results in decreased expression of PICK1 mRNA (PMID 22079256)
- [potassium chromate(VI) co-treated with epigallocatechin gallate] results in increased expression of PID1 mRNA (PMID 22079256)
- [potassium chromate(VI) co-treated with epigallocatechin gallate] results in increased expression of PIGA mRNA (PMID 22079256)
- [potassium chromate(VI) co-treated with epigallocatechin gallate] results in decreased expression of PIGF mRNA (PMID 22079256)
- [potassium chromate(VI) co-treated with epigallocatechin gallate] results in decreased expression of PIGP mRNA (PMID 22079256)
- [potassium chromate(VI) co-treated with epigallocatechin gallate] results in decreased expression of PIGV mRNA (PMID 22079256)
- [potassium chromate(VI) co-treated with epigallocatechin gallate] results in decreased expression of PIK3CB mRNA (PMID 22079256)
- [potassium chromate(VI) co-treated with epigallocatechin gallate] results in decreased expression of PIK3CD mRNA (PMID 22079256)
- [potassium chromate(VI) co-treated with epigallocatechin gallate] results in decreased expression of PIP4K2A mRNA (PMID 22079256)
- [potassium chromate(VI) co-treated with epigallocatechin gallate] results in decreased expression of PKD2 mRNA (PMID 22079256)
- [potassium chromate(VI) co-treated with epigallocatechin gallate] results in decreased expression of PKN2 mRNA (PMID 22079256)
- [potassium chromate(VI) co-treated with epigallocatechin gallate] results in decreased expression of PKP2 mRNA (PMID 22079256)
- [potassium chromate(VI) co-treated with epigallocatechin gallate] results in increased expression of PLAGL1 mRNA (PMID 22079256)
- [Sulindac co-treated with epigallocatechin gallate] results in decreased expression of PLAT mRNA (PMID 12628509)
- [potassium chromate(VI) co-treated with epigallocatechin gallate] results in decreased expression of PLCE1 mRNA (PMID 22079256)
- PLD1 protein promotes the reaction [epigallocatechin gallate results in increased expression of PTGS2 protein] (PMID 15210717)
- [potassium chromate(VI) co-treated with epigallocatechin gallate] results in decreased expression of PLD1 mRNA (PMID 22079256)
- Go 6976 inhibits the reaction [PLD2 protein promotes the reaction [epigallocatechin gallate results in increased expression of PTGS2 protein]] (PMID 15210717)
- PLD2 protein promotes the reaction [epigallocatechin gallate results in increased expression of PTGS2 protein] (PMID 15210717)
- SB 203580 inhibits the reaction [PLD2 protein promotes the reaction [epigallocatechin gallate results in increased expression of PTGS2 protein]] (PMID 15210717)
- [potassium chromate(VI) co-treated with epigallocatechin gallate] results in decreased expression of PLEK2 mRNA (PMID 22079256)
- [potassium chromate(VI) co-treated with epigallocatechin gallate] results in decreased expression of PLEKHA5 mRNA (PMID 22079256)
- [potassium chromate(VI) co-treated with epigallocatechin gallate] results in decreased expression of PLEKHA7 mRNA (PMID 22079256)
- [potassium chromate(VI) co-treated with epigallocatechin gallate] results in decreased expression of PLGRKT mRNA (PMID 22079256)
- [potassium chromate(VI) co-treated with epigallocatechin gallate] results in increased expression of PLIN2 mRNA (PMID 22079256)
- [potassium chromate(VI) co-treated with epigallocatechin gallate] results in decreased expression of PLK2 mRNA (PMID 22079256)
- [potassium chromate(VI) co-treated with epigallocatechin gallate] results in increased expression of PLOD3 mRNA (PMID 22079256)
- [potassium chromate(VI) co-treated with epigallocatechin gallate] results in decreased expression of PLPP1 mRNA (PMID 22079256)
- [potassium chromate(VI) co-treated with epigallocatechin gallate] results in decreased expression of PLPP3 mRNA (PMID 22079256)
- [potassium chromate(VI) co-treated with epigallocatechin gallate] results in decreased expression of PLS1 mRNA (PMID 22079256)
- [potassium chromate(VI) co-treated with epigallocatechin gallate] results in decreased expression of PLXNA2 mRNA (PMID 22079256)
- [potassium chromate(VI) co-treated with epigallocatechin gallate] results in increased expression of PMAIP1 mRNA (PMID 22079256)
- [potassium chromate(VI) co-treated with epigallocatechin gallate] results in decreased expression of PMP22 mRNA (PMID 22079256)
- [potassium chromate(VI) co-treated with epigallocatechin gallate] results in decreased expression of PMS1 mRNA (PMID 22079256)
- [potassium chromate(VI) co-treated with epigallocatechin gallate] results in increased expression of PMS2P3 mRNA (PMID 22079256)
- [potassium chromate(VI) co-treated with epigallocatechin gallate] results in increased expression of PNN mRNA (PMID 22079256)
- [potassium chromate(VI) co-treated with epigallocatechin gallate] results in increased expression of PNP mRNA (PMID 22079256)
- [potassium chromate(VI) co-treated with epigallocatechin gallate] results in increased expression of PNPLA2 mRNA (PMID 22079256)
- [potassium chromate(VI) co-treated with epigallocatechin gallate] results in decreased expression of PNPT1 mRNA (PMID 22079256)
- [potassium chromate(VI) co-treated with epigallocatechin gallate] results in decreased expression of POC1A mRNA (PMID 22079256)
- [potassium chromate(VI) co-treated with epigallocatechin gallate] results in decreased expression of POC5 mRNA (PMID 22079256)
- [potassium chromate(VI) co-treated with epigallocatechin gallate] results in decreased expression of POLA2 mRNA (PMID 22079256)
- [potassium chromate(VI) co-treated with epigallocatechin gallate] results in decreased expression of POLE2 mRNA (PMID 22079256)
- [potassium chromate(VI) co-treated with epigallocatechin gallate] results in increased expression of POLE3 mRNA (PMID 22079256)
- [potassium chromate(VI) co-treated with epigallocatechin gallate] results in decreased expression of POLI mRNA (PMID 22079256)
- [potassium chromate(VI) co-treated with epigallocatechin gallate] results in increased expression of POLR1D mRNA (PMID 22079256)
- [potassium chromate(VI) co-treated with epigallocatechin gallate] results in increased expression of POLR1F mRNA (PMID 22079256)
- [potassium chromate(VI) co-treated with epigallocatechin gallate] results in decreased expression of POLR3B mRNA (PMID 22079256)
- [potassium chromate(VI) co-treated with epigallocatechin gallate] results in decreased expression of POLR3H mRNA (PMID 22079256)
- [potassium chromate(VI) co-treated with epigallocatechin gallate] results in decreased expression of POP1 mRNA (PMID 22079256)
- [potassium chromate(VI) co-treated with epigallocatechin gallate] results in decreased expression of POP5 mRNA (PMID 22079256)
- [potassium chromate(VI) co-treated with epigallocatechin gallate] results in decreased expression of POT1 mRNA (PMID 22079256)
- [potassium chromate(VI) co-treated with epigallocatechin gallate] results in increased expression of POU5F1B mRNA (PMID 22079256)
- [potassium chromate(VI) co-treated with epigallocatechin gallate] results in increased expression of PPDPF mRNA (PMID 22079256)
- [potassium chromate(VI) co-treated with epigallocatechin gallate] results in decreased expression of PPFIBP1 mRNA (PMID 22079256)
- [potassium chromate(VI) co-treated with epigallocatechin gallate] results in decreased expression of PPIL2 mRNA (PMID 22079256)
- [potassium chromate(VI) co-treated with epigallocatechin gallate] results in decreased expression of PPIP5K2 mRNA (PMID 22079256)
- [potassium chromate(VI) co-treated with epigallocatechin gallate] results in decreased expression of PPME1 mRNA (PMID 22079256)
- [Ibuprofen co-treated with epigallocatechin gallate] results in increased expression of PPP1CA protein (PMID 18348186)
- [potassium chromate(VI) co-treated with epigallocatechin gallate] results in decreased expression of PPP1R12A mRNA (PMID 22079256)
- epigallocatechin gallate inhibits the reaction [potassium chromate(VI) results in increased expression of PPP1R15A mRNA] (PMID 22079256)
- [potassium chromate(VI) co-treated with epigallocatechin gallate] results in increased expression of PPP1R15A mRNA (PMID 22079256)
- [potassium chromate(VI) co-treated with epigallocatechin gallate] results in increased expression of PPP1R18 mRNA (PMID 22079256)
- [potassium chromate(VI) co-treated with epigallocatechin gallate] results in decreased expression of PPP2R3A mRNA (PMID 22079256)
- [potassium chromate(VI) co-treated with epigallocatechin gallate] results in decreased expression of PPP2R3C mRNA (PMID 22079256)
- [potassium chromate(VI) co-treated with epigallocatechin gallate] results in decreased expression of PPP3CC mRNA (PMID 22079256)
- [potassium chromate(VI) co-treated with epigallocatechin gallate] results in decreased expression of PPP4R4 mRNA (PMID 22079256)
- [potassium chromate(VI) co-treated with epigallocatechin gallate] results in decreased expression of PPP6R3 mRNA (PMID 22079256)
- [potassium chromate(VI) co-treated with epigallocatechin gallate] results in increased expression of PPRC1 mRNA (PMID 22079256)
- [potassium chromate(VI) co-treated with epigallocatechin gallate] results in decreased expression of PPWD1 mRNA (PMID 22079256)
- [potassium chromate(VI) co-treated with epigallocatechin gallate] results in decreased expression of PREB mRNA (PMID 22079256)
- [potassium chromate(VI) co-treated with epigallocatechin gallate] results in decreased expression of PRELID2 mRNA (PMID 22079256)
- [potassium chromate(VI) co-treated with epigallocatechin gallate] results in decreased expression of PRICKLE2 mRNA (PMID 22079256)
- [potassium chromate(VI) co-treated with epigallocatechin gallate] results in decreased expression of PRIM1 mRNA (PMID 22079256)
- [potassium chromate(VI) co-treated with epigallocatechin gallate] results in decreased expression of PRIM2 mRNA (PMID 22079256)
- [potassium chromate(VI) co-treated with epigallocatechin gallate] results in decreased expression of PRIMPOL mRNA (PMID 22079256)
- epigallocatechin gallate inhibits the reaction [Histamine results in increased phosphorylation of PRKCD protein] (PMID 23333628)
- epigallocatechin gallate inhibits the reaction [Tetradecanoylphorbol Acetate results in increased phosphorylation of PRKCD protein] (PMID 23333628)
- [potassium chromate(VI) co-treated with epigallocatechin gallate] results in decreased expression of PRKCH mRNA (PMID 22079256)
- [potassium chromate(VI) co-treated with epigallocatechin gallate] results in increased expression of PRKCSH mRNA (PMID 22079256)
- [potassium chromate(VI) co-treated with epigallocatechin gallate] results in decreased expression of PRKD1 mRNA (PMID 22079256)
- [potassium chromate(VI) co-treated with epigallocatechin gallate] results in decreased expression of PRLR mRNA (PMID 22079256)
- [potassium chromate(VI) co-treated with epigallocatechin gallate] results in decreased expression of PRMT3 mRNA (PMID 22079256)
- [potassium chromate(VI) co-treated with epigallocatechin gallate] results in increased expression of PRO2268 mRNA (PMID 22079256)
- [potassium chromate(VI) co-treated with epigallocatechin gallate] results in decreased expression of PRORP mRNA (PMID 22079256)
- [potassium chromate(VI) co-treated with epigallocatechin gallate] results in increased expression of PRPF38B mRNA (PMID 22079256)
- [potassium chromate(VI) co-treated with epigallocatechin gallate] results in decreased expression of PRPSAP2 mRNA (PMID 22079256)
- [potassium chromate(VI) co-treated with epigallocatechin gallate] results in decreased expression of PRSS23 mRNA (PMID 22079256)
- [potassium chromate(VI) co-treated with epigallocatechin gallate] results in decreased expression of PRUNE1 mRNA (PMID 22079256)
- [potassium chromate(VI) co-treated with epigallocatechin gallate] results in decreased expression of PRXL2C mRNA (PMID 22079256)
- [potassium chromate(VI) co-treated with epigallocatechin gallate] results in decreased expression of PSG3 mRNA (PMID 22079256)
- [potassium chromate(VI) co-treated with epigallocatechin gallate] results in decreased expression of PSIP1 mRNA (PMID 22079256)
- [potassium chromate(VI) co-treated with epigallocatechin gallate] results in decreased expression of PSME3IP1 mRNA (PMID 22079256)
